References for The Cobalt Bisdicarbollide Chaotropic Carrier (CBCC) Family (TC 2.B.96)
============================================================

Chen, Y., A. Barba-Bon, B. Grüner, M. Winterhalter, M.A. Aksoyoglu, S. Pangeni, M. Ashjari, K. Brix, G. Salluce, Y. Folgar-Cameán, J. Montenegro, and W.M. Nau. (2023). Metallacarborane Cluster Anions of the Cobalt Bisdicarbollide-Type as Chaotropic Carriers for Transmembrane and Intracellular Delivery of Cationic Peptides. J. Am. Chem. Soc. [Epub: Ahead of Print]